Biphenyl degradation in Pseudomonas putida (Arthrobacter siderocapsulatus)

Class: Xenobiotic degradation

Sub-pathway: 2-hydroxy-2,4-pentadienoate and benzoate from biphenyl
Step 2 of 4: Cis-2,3-dihydrobiphenyl-2,3-diol dehydrogenase, gene bphB, UniProt P72220, EC 1.3.1.56
  (2R,3S)-3-phenylcyclohexa-3,5-diene-1,2-diol + NAD(+) = biphenyl-2,3-diol + NADH + H(+) [RHEA:17033]
Step 4 of 4: 2-hydroxy-6-oxo-6-phenylhexa-2,4-dienoate hydrolase, gene bphD, UniProt Q52036, EC 3.7.1.8
  2,6-dioxo-6-phenylhexa-3-enoate + H2O = 2-oxopent-4-enoate + benzoate + H(+) [RHEA:17161]
  Function: Catalyzes an unusual C-C bond hydrolysis of 2-hydroxy-6-oxo-6-phenylhexa-2,4-dienoic acid (HOPDA) to produce benzoic acid and 2-hydroxy-2,4-pentadienoic acid (HPD).
